Regulon: TPP regulon
Species: Moritella sp. PE36
Database: RegPrecise 3
Biological process: Thiamine biosynthesis
Effector: Thiamine pyrophosphate
Regulator family: RF00059
Regulog: TPP - Psychromonadaceae/Aeromonadales
Regulator type: RNA regulatory element
Size: 14 genes in 3 operons
Method: comparative genomics reconstruction; positions are relative to the first gene's start codon

Regulated operons:
Operon thiD-thiZ-thiX-thiY-tenA
  Element: TTATATAGTCGGGGG... at -177 (score 83.8)
  thiD (PE36_01105): Phosphomethylpyrimidine kinase (EC 2.7.4.7)
  thiZ (PE36_01110): Hydroxymethylpyrimidine ABC transporter, ATPase component
  thiX (PE36_01115): Hydroxymethylpyrimidine ABC transporter, transmembrane component
  thiY (PE36_01120): Hydroxymethylpyrimidine ABC transporter, substrate-binding component
  tenA (PE36_01125): Thiaminase II (EC 3.5.99.2)
Operon thiB-thiP-thiQ
  Element: CTCACTCATCGGGGT... at -151 (score 46.7)
  thiB (PE36_22360): Thiamin ABC transporter, substrate-binding component
  thiP (PE36_22365): Thiamin ABC transporter, transmembrane component
  thiQ (PE36_22370): Thiamin ABC transporter, ATPase component
Operon thiC-thiDE-thiF-thiS-thiG-thiH
  Element: TTGAATCTTGTCGGA... at -234 (score 71.6)
  thiC (PE36_24113): Thiamin biosynthesis protein ThiC
  thiDE (PE36_24108): Phosphomethylpyrimidine kinase (EC 2.7.4.7) / Thiamin-phosphate pyrophosphorylase (EC 2.5.1.3)
  thiF (PE36_24103): Sulfur carrier protein adenylyltransferase ThiF
  thiS (PE36_24098): Sulfur carrier protein ThiS
  thiG (PE36_24093): Thiazole biosynthesis protein ThiG
  thiH (PE36_24088): Thiazole biosynthesis protein ThiH
